Regulon: Rv2640c regulon
Species: Mycobacterium tuberculosis H37Rv
Database: Abasy Atlas
Regulator gene: ArsR family transcriptional regulator

Targets (1):
- rpoB, DNA-directed RNA polymerase subunit beta: weak evidence
